MNXR100260: Glutamine nuclear transport via proton symport

Reaction: PMF (MNXM01) [side 1] + L-glutamine (MNXM37) [side 1] = PMF (MNXM01) [side 2] + L-glutamine (MNXM37) [side 2]
Mass and charge balanced. Transport between compartments.

The same reaction in each source database:
- BiGG GLNt2n (Glutamine nuclear transport via proton symport): L-Glutamine [nucleus] + H+ [nucleus] = L-Glutamine [cytosol] + H+ [cytosol]
- BiGG GLNt2r (L glutamine reversible transport via proton symport): L-Glutamine [cytosol] + H+ [cytosol] = L-Glutamine [extracellular] + H+ [extracellular]
- BiGG GLNt7 (L glutamine transport out via proton symport vacuolar): L-Glutamine [cytosol] + H+ [cytosol] = L-Glutamine [vacuole] + H+ [vacuole]
- BiGG GLNth (Vacuolar amino acid transporter (gln-L), chloroplast): L-Glutamine [chloroplast] + H+ [chloroplast] = L-Glutamine [cytosol] + H+ [cytosol]
- BiGG GLNtm_1 (Vacuolar amino acid transporter (gln-L), mitochondrial): H+ [mitochondrion] + L-Glutamine [mitochondrion] = L-Glutamine [cytosol] + H+ [cytosol]
- ModelSEED rxn09678 (TRANS-RXNBWI-115637.ce.maizeexp.GLN_GLN; General amino acid permease AGP1; L-glutamine reversible transport via proton symport; L-glutamine transport out via proton symport; amino acid transporter (gln-L); glutamine transport via proton symport): L-Glutamine [outside] + H+ [outside] = L-Glutamine [inside] + H+ [inside]
- ModelSEED rxn09814 (glutamine nuclear transport via proton symport; GLNt2n; General amino acid permease AGP1; L-glutamine reversible transport via proton symport; L-glutamine transport out via proton symport; amino acid transporter (gln-L); glutamine transport via proton symport): L-Glutamine [inside] + H+ [inside] = L-Glutamine [outside] + H+ [outside]
- ModelSEED rxn13302 (L-glutamine transport out via proton symport, vacuolar; GLNt7; General amino acid permease AGP1; L-glutamine reversible transport via proton symport; L-glutamine transport out via proton symport; amino acid transporter (gln-L); glutamine transport via proton symport): L-Glutamine [outside] + H+ [outside] = L-Glutamine [inside] + H+ [inside]
- ModelSEED rxn34375 (Vacuolar amino acid transporter (gln-L), chloroplast; General amino acid permease AGP1; L-glutamine reversible transport via proton symport; L-glutamine transport out via proton symport; R_GLNth; amino acid transporter (gln-L); glutamine transport via proton symport): L-Glutamine [inside] + H+ [inside] = L-Glutamine [outside] + H+ [outside]
- ModelSEED rxn34499 (Vacuolar amino acid transporter (gln-L), mitochondrial; General amino acid permease AGP1; L-glutamine reversible transport via proton symport; L-glutamine transport out via proton symport; R_GLNtm; amino acid transporter (gln-L); glutamine transport via proton symport): L-Glutamine [inside] + H+ [inside] = L-Glutamine [outside] + H+ [outside]
- VMH GLNt2r: h [extracellular] + L-glutamine [extracellular] => h [cytosol] + L-glutamine [cytosol]
- VMH GLNt2rpp: h [periplasm] + L-glutamine [periplasm] => h [cytosol] + L-glutamine [cytosol]
- VMH HMR_5101: h [cytosol] + L-glutamine [cytosol] => h [mitochondrion] + L-glutamine [mitochondrion]
